KHA1 (SGD:S000003630)
Organism: Saccharomyces cerevisiae S288C
Type: Gene Ontology causal activity model

Annotated activities:
- KHA1 acts in transmembrane transport [PMID 9811642]
- KHA1 has potassium:proton antiporter activity [PMID 9811642]
Other statements:
- KHA1 (located in Golgi apparatus) [PMID 15926887]
- KHA1 (located in endoplasmic reticulum) [PMID 26928762]
- KHA1 (located in mitochondrion) [PMID 16823961]